Organism: Pseudomonas aeruginosa PAO1
Location: Outer Membrane
General function: chemotaxis, signal transduction
Specific function: signal transducer activity

Protein: probable chemotaxis transducer (PA4915)